The Candidalysin (CL) Family (TC 1.C.139)

Transporter Classification Database family. Class 1: Channels/Pores; subclass 1.C: Pore-Forming Toxins (Proteins and Peptides).

The Candidalysin (CL) Family The Candida albicans virulence factor, candidalysin, polymerizes in solution to form membrane pores and damage epithelial cells (Russell et al. 2022). C. albicans causes severe invasive candidiasis, and infection requires the virulence factor candidalysin (CL) which damages target cell membranes. CL forms membrane pores using a unique mechanism: it assembles into polymers in solution. The basic structural unit in polymer formation is a CL oligomer, which is sequentially added into a string configuration that can close into a loop. CL loops appear to spontaneously insert into the membrane to become pores. A CL mutation (G4W) inhibited the formation of polymers in solution and prevented pore formation in synthetic lipid systems. Epithelial cell studies showed that G4W CL failed to activate the danger response pathway, a hallmark of the pathogenic effect of CL. These results indicate that CL polymerization in solution is a necessary step for the damage of cellular membranes. Analysis of CL pores by atomic force microscopy revealed the co-existence of simple depressions and more complex pores, which are likely formed by CL assembled in an alternate oligomer orientation. This structural rearrangement represents a maturation mechanism that stabilizes pore formation to achieve more robust cellular damage. Thus, CL uses a previously unknown mechanism to damage membranes, whereby pre-assembly of CL loops in solution leads to formation of membrane pores. Thus, CL polymerization privides a novel therapeutic target to treat candidiasis (Russell et al. 2022).